Pathway figure: Schematic summary of PDAC cell–CAF interaction and GPR68
Paper: GPR68, a proton-sensing GPCR, mediates interaction of cancer-associated fibroblasts and cancer cells. Shu Z. Wiley, et al. FASEB J. 2018 Mar;32(3):1170-1183. PMC5892729, F7
Candidate Homo sapiens genes, from OCR of the figure and alias matching: TNF, IL6, GPR68, TNFRSF1A, KAT2B, NFKB1, PRKAR1A, PRKAR1B, PRKAR2A, PRKAR2B, PRKACA, PRKACB, PRKACG, CREB1, CREB3, CREB5, CREB3L1, CREB3L2, CREB3L3, CREB3L4, CREM, ATF1, ATF2

Caption: Schematic summary of PDAC cell–CAF interaction and GPR68. PDAC cells release TNF-α, which increases GPR68 expression by PSCs/CAFs. Extracellular protons activate GPR68 and increase IL-6 expression via the cAMP/PKA/CREB pathway. IL-6 released/secreted from CAFs can stimulate PDAC proliferation.
